Candidate Homo sapiens genes, from OCR of the figure and alias matching: ESAM, SLCO2A1, ACTN4, ACTN2, KLF2, HSP90AA1, DNM2, THBS1, NOS3, COL18A1, ENG, LIPE, CAV1, IKBKB, ELF1, TNFSF10, AVP, GATA2, GSK3B, TH

Caption: NOS3 pathway. This shows all genes from our dataset (except SNCA) known to interact with ALDH1A1. In blue represent genes that are downregulated and in yellow genes that are upregulated. Line in purple represent binding between two molecules and an arrow with a positive sign represent a positive regulation.
Paper: Inflammatory Pathways in Parkinson's Disease; A BNE Microarray Study. Pascal. F. Durrenberger, et al. Parkinsons Dis. 2012;2012:214714. PMC3324922, Figure 4
Pathway figure: NOS3 pathway
